Caption: Schematic representation of the major pathway of secondary metabolite biosynthesis and its interrelationships with primary metabolites. Primary metabolites are interconnected with secondary metabolism by producing secondary metabolite compounds through the biosynthetic pathway. Types of biosynthetic pathways in plant secondary metabolism are shikimic acid (shikimate), malonic acid (malonate), mevalonic acid (mevalonate), and methylerythritol-phosphate pathways. Plant secondary metabolites (SMs) are mainly divided into three different groups, including terpenes, phenolics and nitrogen-containing compounds, derived from photosynthesis as the primary carbon metabolism process through the four biosynthetic pathways
Paper: Multilayered regulation of secondary metabolism in medicinal plants. Yan Zhao, et al. Mol Hortic. 2023;3:11. PMC10514987, F2
Pathway figure: Multilayered regulation of secondary metabolism in medicinal plants
